Abcg2, Abcb1a, Abcb1b, Abcc1 mouse PMID:22545122
Organism: Mus musculus
Type: Gene Ontology causal activity model

Activities in causal order:
1. activity of Abcb1a [mutant phenotype: PMID 22545122]
   is causally upstream of or within step 2 (neurogenesis) [mutant phenotype: PMID 22545122]

2. neurogenesis
   occurs in: brain [PMID 22545122]

3. activity of Abcb1b [mutant phenotype: PMID 22545122]
   is causally upstream of or within step 4 (neurogenesis) [mutant phenotype: PMID 22545122]

4. neurogenesis
   occurs in: brain [PMID 22545122]

5. activity of Abcc1 [mutant phenotype: PMID 22545122]
   is causally upstream of or within step 6 (neurogenesis) [mutant phenotype: PMID 22545122]

6. neurogenesis
   occurs in: brain [PMID 22545122]

7. activity of Abcg2 [mutant phenotype: PMID 22545122]
   is causally upstream of or within step 8 (neurogenesis) [mutant phenotype: PMID 22545122]

8. neurogenesis
   occurs in: brain [PMID 22545122]

9. activity of Abcb1a [mutant phenotype: PMID 22545122]
   is causally upstream of or within behavior [mutant phenotype: PMID 22545122]

10. activity of Abcb1b [mutant phenotype: PMID 22545122]
   is causally upstream of or within behavior [mutant phenotype: PMID 22545122]

11. activity of Abcc1 [mutant phenotype: PMID 22545122]
   is causally upstream of or within behavior [mutant phenotype: PMID 22545122]

12. activity of Abcb1a [mutant phenotype: PMID 22545122]
   is causally upstream of or within exploration behavior [mutant phenotype: PMID 22545122]

13. activity of Abcb1b [mutant phenotype: PMID 22545122]
   is causally upstream of or within exploration behavior [mutant phenotype: PMID 22545122]

14. activity of Abcc1 [mutant phenotype: PMID 22545122]
   is causally upstream of or within exploration behavior [mutant phenotype: PMID 22545122]

15. activity of Abcb1a [mutant phenotype: PMID 22545122]
   is causally upstream of or within step 16 (neural tissue regeneration) [mutant phenotype: PMID 22545122]

16. neural tissue regeneration
   occurs in: brain [PMID 22545122]

17. activity of Abcb1b [mutant phenotype: PMID 22545122]
   is causally upstream of or within step 18 (neural tissue regeneration) [mutant phenotype: PMID 22545122]

18. neural tissue regeneration
   occurs in: brain [PMID 22545122]

19. activity of Abcc1 [mutant phenotype: PMID 22545122]
   is causally upstream of or within step 20 (neural tissue regeneration) [mutant phenotype: PMID 22545122]

20. neural tissue regeneration
   occurs in: brain [PMID 22545122]

21. activity of Abcg2 [mutant phenotype: PMID 22545122]
   is causally upstream of or within step 22 (neural tissue regeneration) [mutant phenotype: PMID 22545122]

22. neural tissue regeneration
   occurs in: brain [PMID 22545122]

Gene products: Abcb1a, Abcb1b, Abcc1, Abcg2